# LexA regulon

Organism: Pseudomonas mendocina ymp
Source: RegPrecise 3
Regulator type: Transcription factor
Regulation mode: repressor
Size: 20 genes in 12 operons
Method: comparative genomics reconstruction; positions are relative to the first gene's start codon

Regulated operons:
- recA-recX. Site: ACTGGCTACTTATACAGT at -61 (score 5.2). Genes: recA (Pmen_3015): Recombinase A; recX (Pmen_3014): Regulatory protein RecX.
- yebG. Site: ACTGTACAAACAACCAGT at -57 (score 5.5). Genes: yebG (Pmen_3241): SOS regulon DNA damage-inducible protein.
- PF04055. Site: ACTGTTCATATATACAGT at -34 (score 5.5). Genes: PF04055 (Pmen_4466): DNA repair photolyase.
- ruvC-ruvA-ruvB. Site: ACTGGATAAATAGACAGT at -25 (score 5.6). Genes: ruvC (Pmen_1270): Crossover junction endodeoxyribonuclease RuvC (EC 3.1.22.4); ruvA (Pmen_1271): Holliday junction DNA helicase RuvA; ruvB (Pmen_1272): Holliday junction DNA helicase RuvB.
- imuA-imuB-dnaE2. Site: ACTGTATGCATAGACAGT at -37 (score 5.7). Genes: imuA (Pmen_1936): Predicted RecA/RadA recombinase; imuB (Pmen_1935): DNA polymerase-like protein PA0670; dnaE2 (Pmen_1934): DNA polymerase III alpha subunit (EC 2.7.7.7).
- lexA-sulA. Sites: ACTGTATATAATCCCAGT at -45 (score 5.5); ACTGTATAAAAAGACAGA at -26 (score 5.7). Genes: lexA (Pmen_1587): SOS-response repressor and protease LexA (EC 3.4.21.88); sulA (Pmen_1586): Cell division inhibitor sulA.
- recN. Site: ACTGTATAAATAACCAGA at -40 (score 5.9). Genes: recN (Pmen_3626): DNA repair protein RecN.
- PA0922. Site: ACTGTTTATTTGTACAGT at -75 (score 5.2). Genes: PA0922 (Pmen_2106): Predicted replication protein.
- PSEEN2356-PSEEN2355. Site: ACTGTATAAAAAAACAGT at -34 (score 6). Genes: PSEEN2356 (Pmen_4146): Radical SAM domain protein; PSEEN2355 (Pmen_4147): Domain often clustered or fused with uracil-DNA glycosylase.
- dinG. Site: ACTGAAAATTTATCCAGC at -37 (score 5.2). Genes: dinG (Pmen_1427): ATP-dependent helicase DinG/Rad3.
- PF08774-COG1199. Site: TCTGTATAAAAAACCAGT at -21 (score 5.6). Genes: PF08774 (Pmen_4110): Hypothetical protein, restriction endonuclease-like VRR-NUC domain; COG1199 (Pmen_4111): Rad3-related DNA helicases.
- PF07130. Site: ACTGTACAAACAACCAGT at -57 (score 5.5). Genes: PF07130 (Pmen_3241): Conserved hypothetical protein.

Biological process: SOS response
Effector: DNA damage
Regulator family: LexA
Regulator locus tag: Pmen_1587
Regulog: LexA - Pseudomonadaceae
